Module M49: mRNA catabolic process
Escherichia coli str. K-12 substr. MG1655, Abasy Atlas

Enriched processes: mRNA catabolic process (GO:0006402, q = 4.8e-02)
Method: natural decomposition of the regulatory network into locally independent modules

Genes:
- hicA: toxin of the HicA-HicB toxin-antitoxin system
- hicB: antitoxin of the HicA-HicB toxin-antitoxin system
